beta4GalNAcTB, CG14517 gene product from transcript CG14517-RA (Drosophila melanogaster)
============================================================

Lipid-related gene in the LIPID MAPS Proteome Database (LMP008846). Gene ID 43425. UniProt Q9VAQ8.

Synonyms: beta4GalTB; CG14517; dbeta4GalTB; Dmel\CG14517
Map Location: 98F5-98F5
GO function: acetylgalactosaminyltransferase activity (IDA); N-acetyl-beta-glucosaminyl-glycoprotein 4-beta-N-acetylgalactosaminyltransferase activity (IDA)
GO process: carbohydrate metabolic process (IEA); glycolipid biosynthetic process (IDA); N-acetylglucosamine metabolic process (IDA)
GO component: Golgi apparatus (IDA)
Domains: Beta-1,4-galactosyltransferase; Galactosyltransferase, C-terminal; Galactosyltransferase, N-terminal; Nucleotide-diphospho-sugar transferases